NGFR-SORT1 complex
Homo sapiens, CORUM

Functions: protein binding; cytoplasm
Purification: coimmunoprecipitation; cross-linking study
Reference: PMID 14985763

Subunits (2):
- NGFR (nerve growth factor receptor): Tumor necrosis factor receptor superfamily member 16
- SORT1 (sortilin 1): Sortilin
